Aspirin prevention of cancer metastasis
Homo sapiens pathway, WikiPathways WP5518
Classified as: platelet; cancer pathway; T cell; acetylsalicylic acid drug pathway; neoplastic cell; cancer

Platelets generate TXA2, which binds to its receptor (TP) on T cells, initiating the activation of ARHGEF1, a guanine exchange factor that promotes the conversion of RhoA from its inactive GDP-bound state to its active GTP-bound form. This RhoA activation inhibits TCR-induced kinase pathways, T cell proliferation, and effector functions, ultimately suppressing anti-metastatic immunity. TXA2 production by platelets is COX1-dependent and can be blocked by aspirin or COX-1 selective inhibitors, which relieve T cells from TXA2-mediated suppression.  Inspired by figure 14 in in Yang et al. (2025)..

Steps of the pathway:
- Aspirin -| PTGS1
- PTGS1 -> TBXAS1
- PGH2 -> TXA2 (catalysed by TBXAS1)
- TXA2 -> TXA2
- TXA2 -> TBXA2R
- Antigen -> (TRG, TRA, TRB, TRD)
- (TRG, TRA, TRB, TRD) -> ([Kinase signaling], [Effector functions])
- ([Kinase signaling], [Effector functions]) -> Anti-metastatic immunity
- GNA13 -> ARHGEF1
- RHOA:GDP complex -> RHOA:GTP complex (catalysed by ARHGEF1)
- RHOA:GTP complex -> ([Kinase signaling], [Effector functions])

Gene products (11): PTGS1, TBXAS1, TBXA2R, GNA12, TRG, GNA13, ARHGEF1, RHOA, TRA, TRB, TRD

Small molecules: Aspirin, PGH2, TXA2, GDP, GTP

Linked pathways: Kinase signaling; Effector functions
Diagram labels: Platelet; COX1; Metastatic cancer cell; Thromboxane A2; T cell receptor; T cell; Inactive; Active
References:
- Yang J et al. (2025) Aspirin prevents metastasis by limiting platelet TXA(2) suppression of T cell immunity. Nature. PMID 40044852